Organism: Homo sapiens
Source: CORUM
Cell line: human peripheral blood
Purification: coimmunoprecipitation
Reference: PMID 16273101

Subunits (2):
- HNRNPD (heterogeneous nuclear ribonucleoprotein D): Heterogeneous nuclear ribonucleoprotein D0
- PIN1 (peptidylprolyl cis/trans isomerase, NIMA-interacting 1): Peptidyl-prolyl cis-trans isomerase NIMA-interacting 1

Complex: HNRNPD (p45)-PIN1 complex
Immunoprecipitation of eosinophil cytoplasmic lysates demonstrated an interaction between Pin1 and all four AUF1 isoforms. The data indicate that Pin1 is a critical regulator of cytokine mRNA turnover, which in turn controls the survival of activated eosinophils in the lungs of asthmatics. In addition, because AUF1 controls the decay of many other ARE mRNAs, Pin1 may be important in cytokine production by other activated cells as well. Pin1 is a key mediator of GM-CSF production and activated in vivo after allergen challenge. AUF1 / HNRNPD contains 4 isoforms/splice variants (isoform1=p45=Dx9=355aa, isoform2=p42=Dx4=336aa, isoform3=p40=Dx7=306aa, isoform4=p37=287aa).
Synonyms: AUF1 (p45)-PIN1 complex
Functions: cytokine activity; cytoplasm; granulocyte macrophage colony-stimulating factor production
